MNXR118887: reaction in the MetaNetX namespace

Reaction: 3-Epiecdysone (MNXM10006) + NADP(+) (MNXM5) = H(+) (MNXM1) + 3-dehydroecdysone (MNXM2610) + NADPH (MNXM738702)
Mass and charge balanced.
Compounds:
- 3-Epiecdysone (MNXM10006; chebi:80531), C27H44O6, charge 0, SMILES C[C@H]([C@H](O)CCC(C)(C)O)[C@H]1CC[C@@]2(O)C3=CC(=O)[C@@H]4C[C@H](O)[C@@H](O)C[C@]4(C)[C@H]3CC[C@]12C
- NADP(+) (MNXM5; chebi:58349), C21H25N7O17P3, charge -3, SMILES NC(=O)C1=CC=C[N+]([C@@H]2O[C@H](COP(=O)([O-])OP(=O)([O-])OC[C@H]3O[C@@H](N4C=NC5=C4N=CN=C5N)[C@H](OP(=O)([O-])[O-])[C@@H]3O)[C@@H](O)[C@H]2O)=C1
- H(+) (MNXM1; mnx:PROTON), H, charge 1, SMILES [H+]
- 3-dehydroecdysone (MNXM2610; chebi:17058), C27H42O6, charge 0, SMILES C[C@H]([C@H](O)CCC(C)(C)O)[C@H]1CC[C@@]2(O)C3=CC(=O)[C@@H]4CC(=O)[C@@H](O)C[C@]4(C)[C@H]3CC[C@]12C
- NADPH (MNXM738702; chebi:57783), C21H26N7O17P3, charge -4, SMILES NC(=O)C1=CN([C@@H]2O[C@H](COP(=O)([O-])OP(=O)([O-])OC[C@H]3O[C@@H](N4C=NC5=C4N=CN=C5N)[C@H](OP(=O)([O-])[O-])[C@@H]3O)[C@@H](O)[C@H]2O)C=CC1
EC numbers: 1.1.1

The same reaction in each source database:
- MetaCyc RXN-14743: 3-dehydroecdysone + NADPH + H+ => 3-epiecdysone + NADP+
- ModelSEED rxn44973: NADPH + H+ + 3-Dehydroecdysone = NADP + 3-Epiecdysone
